CYP3A5 (Homo sapiens): relations recorded in Comparative Toxicogenomics Database
This database curates links between chemicals and genes. Its gene-to-gene pairs are inferred by rule, often only because both genes are linked to the same chemical, so the cited papers may not show a direct effect.

CYP3A5 catalyses a step that follows the step catalysed by AKR1C3 [PMID 15383492, 15499178, 15845858, 15876487, 16012074, 16263811 and 6 more]; ALB [PMID 17618427, 21277363]; ALPP [PMID 1495895, 15383492, 15499178, 15845858, 15876487, 16012074 and 4 more]; AR [PMID 22107839, 26239802, 31102695, 34189909]; CGA [PMID 21737371, 22451503, 26239802, 31102695, 34189909]; CGB3 [PMID 2544411, 7589908, 7655650, 8263139, 11559018, 12207160 and 8 more]; CGB5 [PMID 2544411, 7589908, 7655650, 8263139, 11559018, 12207160 and 8 more]; CGB8 [PMID 2544411, 7589908, 7655650, 8263139, 11559018, 12207160 and 8 more]; CYP11B2 [PMID 12783697, 15383492, 15499178, 15845858, 15876487, 16012074 and 4 more]; CYP17A1 [PMID 15562394, 15640159, 15666818, 15845858, 15934942, 16030167 and 6 more]; CYP19A1 [PMID 16949385, 26239802, 31102695, 34189909]; CYP1A2 [PMID 21277363]; CYP2C9 [PMID 21277363]; CYP2D6 [PMID 15155557, 15988119, 21606622, 21915887, 23850985, 29285606 and 2 more]; CYP3A4 [PMID 12695342, 18191104, 22524704, 26958860, 34189909]; ESR1 [PMID 21277363, 27273787]; FSHB [PMID 7655650, 8263139, 22451503, 26239802, 31102695, 34189909]; GSTT1 [PMID 15935803, 21402134]; HSD17B1 [PMID 15845858, 16054388]; HSD17B2 [PMID 15845858, 16054388]; HSD17B3 [PMID 15383492, 15499178, 15845858, 15876487, 16012074, 17071532 and 5 more]; HSD17B4 [PMID 15845858, 16054388]; HSD3B1 [PMID 15383492, 15499178, 15845858, 15876487, 16012074, 16054388 and 4 more]; LHB [PMID 2667955, 6430271, 7589908, 8263139, 11466222, 19699292 and 5 more]; MED25 [PMID 21277363, 27273787].
CYP3A5 catalyses a step that follows the step catalysed by MTNR1B [PMID 20207350, 26239802, 31102695, 34189909]; PRL [PMID 956353, 2943108, 8977754, 9334596, 12650681, 26239802 and 2 more]; SLC22A8 [PMID 33236189]; SLCO1B1 [PMID 16534140, 31102695]; SLCO1B3 [PMID 16534140, 31102695]; STS [PMID 15845858, 16054388]; SULT1A1 [PMID 29285606, 30120701].
CYP3A5 catalyses a step that precedes the step catalysed by CYP2C8 [PMID 28478157, 31629065]; CYP2C9 [PMID 28478157, 31629065]; CYP2D6 [PMID 28478157, 31629065]; CYP3A4 [PMID 18191104, 26958860, 27485346, 28478157, 31629065, 34189909]; GSTA1 [PMID 8886613, 9084911, 15946636, 26302866]; GSTA2 [PMID 9084911, 9877184, 15946636, 26302866, 28478157, 31629065]; GSTA4 [PMID 14727915, 26302866, 28478157, 31629065]; GSTM1 [PMID 6095330, 7826396, 8886613, 9084911, 9545290, 10973735 and 1 more]; GSTM2 [PMID 8924604, 10858281, 26302866, 28478157, 31629065]; GSTM3 [PMID 9545290, 26302866]; GSTM4 [PMID 28478157, 31629065]; GSTP1 [PMID 7826396, 8886613, 9877184, 26302866, 28478157, 31629065]; GSTT1 [PMID 14727918, 26302866]; GSTZ1 [PMID 1846734, 26302866]; IL1B [PMID 26302866]; MPO [PMID 10994872, 21402134, 26302866, 31248982]; NQO1 [PMID 29281794, 31629065]; NQO2 [PMID 29281794, 31629065].
CYP3A5 changes the state of ABCC1 [PMID 15579473, 26302866]; ADH1B [PMID 20443640, 27464947]; AKR1B1 [PMID 11306073, 26302866]; ALB [PMID 8831264, 21402134, 23791970, 26302866]; ALDH1A1 [PMID 20443640, 27464947]; AS3MT [PMID 22955273, 25349987, 26302866]; ASS1 [PMID 20443640, 27464947]; ATF2 [PMID 21402134, 23288922, 23791922]; ATF4 [PMID 24515801, 26302866]; ATP5F1A [PMID 20443640, 27464947]; ATP5ME [PMID 20443640, 27464947]; ATP5PF [PMID 15949477, 26302866]; BACH1 [PMID 21402134]; BCL2 [PMID 17136320, 26302866]; BDH1 [PMID 20443640, 27464947]; BID [PMID 16219905, 16243959, 19464277, 20138029, 21402134, 23288922 and 3 more]; CA3 [PMID 20443640, 27464947]; CASP1 [PMID 21402134, 36646296]; CASP3 [PMID 12140745, 15777082, 15816534, 16243959, 18594523, 19464277 and 16 more]; CASP4 [PMID 21402134, 24053669]; CASP7 [PMID 19064679, 21402134, 24515801, 26302866]; CASP8 [PMID 21402134, 23288922, 24515801, 26302866]; CASP9 [PMID 15777082, 21402134, 22302391, 23288922]; CCL2 [PMID 10919993, 20946948, 21402134, 22302391, 22465845, 26302866]; CCL5 [PMID 10919993, 26302866].
CYP3A5 changes the state of COX6A1 [PMID 20443640, 27464947]; COX6B1 [PMID 20443640, 27464947]; CREB1 [PMID 21402134, 23288922]; CSF2 [PMID 21402134, 23559866]; CTNNB1 [PMID 21402134, 28886972]; CXCL12 [PMID 21402134, 23559866]; CXCL8 [PMID 10919993, 17118622, 18824010, 20457211, 20541004, 20946948 and 5 more]; CYP1A2 [PMID 16243959, 32278787]; CYP3A4 [PMID 18206979, 26302866]; DRD2 [PMID 1380082, 8804920, 10831489, 12191584, 15710053, 16033416 and 11 more]; ENO1 [PMID 20443640, 27464947]; ESR1 [PMID 12495555, 18824010]; ESR2 [PMID 12495555, 16243959, 18824010, 22989670]; FABP1 [PMID 20443640, 27464947]; FOS [PMID 21402134, 23791922]; FTL [PMID 20443640, 27464947]; GAPDH [PMID 21827172, 26302866]; GATA1 [PMID 21402134, 37329354]; GATA2 [PMID 21402134, 37329354]; GSTA1 [PMID 12147362, 20443640, 26302866, 27464947]; GSTA3 [PMID 15454730, 15595823, 26302866]; GSTM1 [PMID 20443640, 22085405, 26302866, 27464947]; GSTZ1 [PMID 9396740, 11327815, 12852784, 15173170, 26302866]; H2AX [PMID 29616291]; HBA1 [PMID 21402134, 37329354].
CYP3A5 changes the state of HBB [PMID 21402134, 37329354]; HBD [PMID 21402134, 37329354]; HBG1 [PMID 21402134, 37329354]; HBG2 [PMID 21402134, 37329354]; HBM [PMID 21402134, 37329354]; HBP1 [PMID 21402134, 37329354]; HRAS [PMID 9345283, 21402134, 26047893, 26302866]; HTR2A [PMID 7520908, 12191584, 16314884, 16948927, 20332423, 22437487]; HTR7 [PMID 18996971, 19509219, 20332423, 20827463]; IFNG [PMID 17079650, 18214930, 26302866]; IL10 [PMID 18214930, 21402134, 23559866, 26302866]; IL13 [PMID 17079650, 18214930, 26302866]; IL15 [PMID 21402134, 23559866]; IL18 [PMID 21402134, 36646296]; IL1RN [PMID 21402134, 23559866]; IL2 [PMID 22429591, 26302866]; IL4 [PMID 18214930, 26302866]; IL6 [PMID 17079650, 21402134, 22302391, 23559866, 26302866, 34200499]; INHA [PMID 18838228, 20332423]; INHBB [PMID 18838228, 20332423]; JUN [PMID 21402134, 23288922, 23791922]; LEF1 [PMID 21402134, 28886972]; MIR122 [PMID 21402134, 23791922]; MMP2 [PMID 11929863, 15147517, 16936130, 17561096, 18055817, 21402134 and 1 more]; MMP9 [PMID 15147517, 17015178, 17669387, 21402134, 26302866, 26807887].
CYP3A5 changes the state of NFE2L2 [PMID 21402134, 23290930]; NFKB1 [PMID 17640567, 26302866]; PARP1 [PMID 14660655, 16112521, 16243959, 19064679, 21402134, 23288922 and 9 more]; PEBP1 [PMID 20443640, 27464947]; PPP2CA [PMID 21402134, 23288922]; PRL [PMID 1380082, 9696519, 9989566, 10084644, 11155212, 11561931 and 14 more]; PRNP [PMID 19697239, 26302866]; PTK2 [PMID 12140745, 14660655, 15816534, 16124896, 16243959, 16699520 and 17 more]; RELA [PMID 17640567, 26302866]; RGN [PMID 20443640, 27464947]; SIRT1 [PMID 26302866]; SOD1 [PMID 26302866, 31162603]; SRC [PMID 21402134, 23290930]; THRB [PMID 16243959, 18584933]; TNF [PMID 17079650, 17118622, 21402134, 26302866]; TOP2A [PMID 16243959, 22218491]; TP53 [PMID 12807757, 17136320, 22886373, 26302866]; UQCRB [PMID 20443640, 27464947]; VEGFA [PMID 21402134, 23559866, 29124153]; XBP1 [PMID 21402134, 24053669].
CYP3A5 controls consumption of (+)-Tetrandrine [PMID 21992520]; 1,1,1-Trichloro-2-(4-hydroxyphenyl)-2-(4-methoxyphenyl)ethane [PMID 12167570]; 1,8-cineole [PMID 15715982]; 17alpha-ethynylestradiol [PMID 15304426]; 4-Hydroxy-N-desmethyltamoxifen [PMID 29285606]; 4-[(1E)-1,2-diphenylbut-1-en-1-yl]phenol [PMID 29285606]; 5-Hydroxythalidomide [PMID 20443640]; Gelsemine [PMID 34627953]; Hexachloro-1,3-butadiene [PMID 8555406]; Hypaconitine [PMID 21550385]; Icaritin [PMID 30938510]; Lasiocarpine [PMID 29616291, 31103741]; N,N-Didesmethyltamoxifen [PMID 29285606]; N,N-diethyl-m-toluamide [PMID 11854147]; N-Desmethyltamoxifen [PMID 29285606]; Terfenadine [PMID 15383492]; Vincristine [PMID 21225912]; aconitine [PMID 21277363]; afimoxifene [PMID 29285606]; aflatoxin B1 [PMID 1643250, 3931076, 8975785, 15454734, 16385575, 29616291]; alfentanil [PMID 15557344, 15731592, 17554244]; alprazolam [PMID 15903124]; amodiaquine [PMID 31629065]; benzene [PMID 21402134]; bisphenol A [PMID 21402134].
CYP3A5 controls consumption of buspirone [PMID 15640381]; calciol [PMID 16207822]; carbosulfan [PMID 20307514]; carfentanil [PMID 33652071]; chelidonine [PMID 26302866]; chlorpyrifos [PMID 17079358, 17110060]; clopidogrel [PMID 19170597]; clozapine [PMID 18809730]; cyclophosphamide [PMID 16087946]; cyclosporin A [PMID 15450954, 15454731, 15808586, 15964336]; dehydroepiandrosterone [PMID 15845858]; dextromethorphan [PMID 15383492, 15988119]; dextrorphan [PMID 15988119]; diltiazem [PMID 15499178, 16024008]; dronedarone [PMID 29616291]; emodin [PMID 30672276]; endosulfan [PMID 16581944]; eplerenone [PMID 31408697]; erythromycin A [PMID 15383492]; ethanol [PMID 26302866]; etoposide [PMID 8114683]; fenthion [PMID 17110060]; fimasartan [PMID 29596975]; flunitrazepam [PMID 15383492]; fluticasone [PMID 20707410].
CYP3A5 controls consumption of gefitinib [PMID 15788367]; geraniol [PMID 18824010]; haloperidol [PMID 12584149]; helenalin [PMID 34989853]; ifosfamide [PMID 15821045, 15875221]; imatinib methanesulfonate [PMID 20977456]; lapatinib [PMID 26958860, 37788138]; lidocaine [PMID 15383492]; lithocholic acid [PMID 31102695]; malathion [PMID 17110060]; midazolam [PMID 15383492, 15499178, 15801540, 15900284, 18191104, 19557931 and 2 more]; mycophenolic acid [PMID 15570183]; okadaic acid [PMID 26374342]; parathion [PMID 12669189, 17079358, 17110060]; phencyclidine [PMID 16782764]; quinacrine [PMID 16581945]; risperidone [PMID 18708991]; rivaroxaban [PMID 34189909]; romidepsin [PMID 15635176]; sorafenib [PMID 35099304]; tacrolimus hydrate [PMID 15502717, 15729180, 15808586, 15919447, 15951320, 15964336 and 1 more]; tamoxifen [PMID 15596297, 29285606]; tanespimycin [PMID 15718306]; teniposide [PMID 8114683]; testosterone [PMID 9644715, 11160876, 15383492, 15499178, 15548719, 15845858 and 6 more].
CYP3A5 controls consumption of thalidomide [PMID 20443640, 28745489]; ticlopidine [PMID 19170597]; troglitazone [PMID 19356091].
CYP3A5 controls expression of BCL2 [PMID 26302866]; CASP3 [PMID 26302866]; H2AX [PMID 37788138]; NQO1 [PMID 26958860]; TOP2A [PMID 29616291].
CYP3A5 controls production of 1,4-naphthoquinone [PMID 16243959]; 1-hydroxymidazolam [PMID 18191104, 26958860, 34189909]; 1-naphthol [PMID 16243959]; 4-hydroxymidazolam [PMID 18191104]; 5-Hydroxythalidomide [PMID 20443640]; 5-hydroxydiclofenac [PMID 24246759]; 6beta-hydroxytestosterone [PMID 9644715, 11160876, 15548719, 26239802, 31102695, 34189909]; Clozapine N-oxide [PMID 18809730]; Dechloroethylcyclophosphamide [PMID 15875221]; N-desmethylclozapine [PMID 18809730]; citral [PMID 18824010]; eplerenone [PMID 31408697]; glutathione [PMID 26302866]; hydroquinone [PMID 21402134]; reactive oxygen species [PMID 26302866]; risperidone [PMID 20332423].
CYP3A5 has its expression controlled by AHR [PMID 33408298]; BMP4 [PMID 34480604]; EGF [PMID 34480604]; FGF1 [PMID 34480604]; FGF2 [PMID 34480604]; FGF9 [PMID 34480604]; HGF [PMID 34480604]; INHBA [PMID 34480604]; NR3C1 [PMID 12538830, 24555085]; PPARA [PMID 19710929]; WNT3A [PMID 34480604].
CYP3A5 is affected by (R,R,R)-alpha-tocopherol [PMID 31102695]; 2,3,7,8-tetrachlorodibenzodioxine [PMID 20106945, 21632981, 23669205]; 3-methylcholanthrene [PMID 33408298]; 5-aza-2'-deoxycytidine [PMID 21095227]; 8-Br-cAMP [PMID 22079614]; Aroclor 1254 [PMID 17851650]; Arsenic [PMID 32525701]; CGP 52608 [PMID 28238834]; CHIR 99021 [PMID 34480604]; Droloxifene [PMID 12419016]; Heliotrine [PMID 26100227]; L-ascorbic acid [PMID 34480604]; L-ascorbic acid 2-phosphate [PMID 34480604]; Meclizine [PMID 26239802]; N(alpha)-methyl-L-tryptophan [PMID 31054353]; N,N-diethyl-m-toluamide [PMID 27091632]; N-Desmethyltamoxifen [PMID 12419016]; Norfluoxetine [PMID 12584149]; Omeprazole [PMID 19118567]; S-(1,2-dichlorovinyl)-L-cysteine [PMID 35811015]; Salinomycin [PMID 34806536]; Selenium [PMID 19244175]; Senkirkine [PMID 26100227]; U0126 [PMID 24819614]; Verapamil [PMID 15689501].
CYP3A5 is affected by Vitamin E [PMID 19244175]; XAV939 [PMID 34480604]; Zinc deficiency [PMID 18593933]; actinomycin D [PMID 24819614]; afimoxifene [PMID 12419016]; aflatoxin B1 [PMID 20106945, 21632981, 21994236, 22100608, 27153756, 32234424]; alpha-tocotrienol [PMID 31102695]; amitriptyline [PMID 18359012]; antimycin A [PMID 34642769]; arotinoid acid [PMID 34480604]; atazanavir sulfate [PMID 33819548]; azoxystrobin [PMID 34642769]; beclomethasone [PMID 12538830, 23512537, 24555085]; benzo[a]pyrene [PMID 20106945, 21632981, 22316170, 32234424, 33408298]; benzo[a]pyrene diol epoxide I [PMID 19150397, 20018196]; beta-naphthoflavone [PMID 33263786]; bis(2-ethylhexyl) phthalate [PMID 29505797, 31163220]; budesonide [PMID 12538830, 24555085]; butyric acid [PMID 30439556]; calcitriol [PMID 16002434, 21592394, 27107558]; cannabidiol [PMID 24667653]; carbamazepine [PMID 12673034]; chenodeoxycholic acid [PMID 33819548]; chlorpyrifos [PMID 16757081, 33011216]; cisplatin [PMID 27392435].
CYP3A5 is affected by clobetasol [PMID 16882163]; clothianidin [PMID 32201337]; clotrimazole [PMID 8632764]; cobalt dichloride [PMID 22941251]; copper(II) sulfate [PMID 19549813]; cortisol [PMID 23223499, 34480604]; cyazofamid [PMID 34642769]; cyclosporin A [PMID 12673034, 20106945, 25562108, 33819548]; dabrafenib [PMID 34780725]; deguelin [PMID 34642769]; delta-tocotrienol [PMID 31102695]; deoxycholic acid [PMID 33819548]; dexamethasone [PMID 10696073, 12538830, 19118567, 20832446]; diazinon [PMID 16757081]; dicrotophos [PMID 28302478]; dimethyl sulfoxide [PMID 12843640]; diosmetin [PMID 18191104]; enilconazole [PMID 32201337]; fenpyroximate [PMID 34642769]; fipronil [PMID 17084830, 27091632]; flavonol [PMID 26238175]; flunisolide [PMID 24555085]; fluoxetine [PMID 12584149]; fluticasone [PMID 20707410, 24555085]; fluvoxamine [PMID 12584149].
CYP3A5 is affected by glycochenodeoxycholic acid [PMID 33819548]; glycocholic acid [PMID 33819548]; glycodeoxycholic acid [PMID 33819548]; helenalin [PMID 34989853]; hyperforin [PMID 24259679]; irinotecan [PMID 15897249]; ketoconazole [PMID 15557344, 15731592, 24555085, 26302866, 31102695, 34189909 and 1 more]; lipopolysaccharide [PMID 35811015]; luteolin [PMID 18191104]; malathion [PMID 37047231]; mercury dichloride [PMID 37172713]; mifepristone [PMID 12538830]; naphthalene [PMID 20500019]; nefazodone [PMID 12584149]; nelfinavir [PMID 15523003]; nickel atom [PMID 24768652, 25583101]; nortriptyline [PMID 18359012]; norverapamil [PMID 15689501]; obeticholic acid [PMID 27939613]; ochratoxin A [PMID 21834667, 26505656]; paracetamol [PMID 26497421, 29067470, 33819548]; paraoxon [PMID 24555085]; perfluorohexanesulfonic acid [PMID 23567314]; perfluorooctane-1-sulfonic acid [PMID 27153767]; perfluorooctanoic acid [PMID 37302725].
CYP3A5 is affected by permethrin [PMID 19326768]; phenethyl isothiocyanate [PMID 20442190]; phenobarbital [PMID 10696073, 15629111, 19118567, 19159669, 33263786, 35881160]; phenytoin [PMID 12673034]; physostigmine [PMID 24555085]; picoxystrobin [PMID 34642769]; pirinixic acid [PMID 19710929]; progesterone [PMID 22837389]; quercetin [PMID 21632981, 26238175]; reserpine [PMID 8632764]; rifampicin [PMID 12040753, 12673034, 15629111, 15681896, 19118567, 20832446 and 3 more]; ritonavir [PMID 15523003]; rotenone [PMID 34642769]; selenomethylselenocysteine [PMID 15897249]; senecionine [PMID 26100227]; silicon dioxide [PMID 23806026, 25895662]; sodium arsenite [PMID 29301061, 31532247]; sulfaphenazole [PMID 31102695]; tamarixetin [PMID 26238175]; tamoxifen [PMID 12419016]; tartrazine [PMID 33819548]; tebufenpyrad [PMID 34642769]; testosterone [PMID 21592394, 33359661, 34189909]; thalidomide [PMID 28496040]; thiacloprid [PMID 32201337].
CYP3A5 is affected by tocotrienol [PMID 31102695]; trazodone [PMID 12584149]; triamcinolone acetonide [PMID 24555085]; triclosan [PMID 29849464]; troglitazone [PMID 15618651]; troleandomycin [PMID 15557344, 15731592]; valproic acid [PMID 29154799]; zoledronic acid [PMID 24714768].
CYP3A5 is in a complex with RORA.